Organism: Arabidopsis thaliana
EC: 4.4.1.-

Function
Possesses cystine lyase and tyrosine aminotransferase activities in vitro. May be required for the synthesis of homogentisate a precursor of tocopherols and plastoquinones.

Reactions catalysed
L-Cystathionine => 2-aminoprop-2-enoate + Hydrogen Ion + Homocysteine

Enzyme or complex: Cystine lyase CORI3 (CORI3, UniProt Q9SUR6)